SynGO synapse annotation of RhoGAP100F
Organism: Drosophila melanogaster
Type: Gene Ontology causal activity model
Rationale: Using both confocal microscopy and superresolution STED microscopy, is demonstrated that DSyd-1 is present at the presynaptic active zone of the drosophila neuromuscular junction. DSyd-1 closely colocalized with BRP a well established marker of the active zone (Figure 2D, 3). Dsyd-1 staining was reminiscent of the staining pattern of DLiprin, another constituent of the active zone (Figure 3). A knockout control is provided for the DSyd-1 antibody. The mammalian gene mSYD1A might also be present at synapses (Wentzel 2013) but currently available data are not sufficient to prove this.. Experimental description: Genetics. Fly strains were reared under standard laboratory conditions (Sigrist et al., 2003).

Annotated activities:
1. activity of RhoGAP100F [PMID 20176924]
   occurs in: presynaptic active zone cytoplasmic component (part of neuromuscular junction) [PMID 20176924]

Gene products: RhoGAP100F